A compound

## Properties
Formula: C28H39NO2
Exact mass: 421.2981
Mol weight: 421.61

## Reactions
14,15-Epoxyemindole SB <=> this compound (R10353)
this compound + 2 NADPH + 2 H+ + 2 Oxygen <=> Paspaline B + 2 NADP+ + 3 H2O (R10371, EC 1.14.13.-)
this compound + Oxygen + NADPH + H+ <=> Terpendole E + NADP+ + H2O (R10373, EC 1.14.13.-)

## Pathways
Indole diterpene alkaloid biosynthesis (map00403)
Metabolic pathways (map01100)
Biosynthesis of secondary metabolites (map01110)

## Modules
Paspaline biosynthesis, geranylgeranyl-PP + indoleglycerol phosphate => this compound (M00661)

## Classification
Natural toxins > Fungal toxins > Mycotoxins > Indole diterpene alkaloids
Secondary metabolites in pathway maps [br08011.html] > Biosynthetic pathways and modules of secondary metabolites

The compound described above: Paspaline
KEGG compound C20530

## Cross-references
CAS: 11024-56-9
PubChem: 172232276
